Reaction catalysed:
- 2 3-(4-hydroxyphenyl)pyruvate + 2 ATP = atromentin + 2 AMP + 2 diphosphate + H(+)
Rhea reactions: 2 3-(4-hydroxyphenyl)pyruvate + 2 ATP = atromentin + 2 AMP + 2 diphosphate + H(+) (RHEA:63968)
Pathways recorded on its proteins:
- Secondary metabolite biosynthesis (7)

Swiss-Prot proteins (8 in 6 organisms):
- Aspergillus terreus (strain NIH 2624 / FGSC A1156): atrA (Q0CT94)
- Aspergillus ustus: ucdA (A0A0C1BUW8)
- Paxillus involutus (Brown roll-rim) (Agaricus involutus): invA1 (A0A0S2E7Z1), invA2 (A0A0S1RUN4), invA5 (A0A0S2E7W7)
- Serpula lacrymans var. lacrymans (strain S7.9) (Dry rot fungus): nps3 (F8P1W3)
- Suillus grevillei (Larch bolete) (Boletus elegans): greA (I6NXV7)
- Tapinella panuoides (Oyster rollrim mushroom) (Paxillus panuoides): atrA (B7STY1)

This is EC 6.4.1.10, atromentin synthase.
Class: Ligases (EC 6.-.-.-) > Forming carbon-carbon bonds (EC 6.4.-.-) > Forming carbon-carbon bonds (EC 6.4.1.-)
Comments:
- Requires Mg(2+).
- The enzyme, found in some such as members of the Boletales and Eurotiales order, is a non-ribosomal peptide synthase-like enzyme comprising three domains - an adelylation (A) domain, an ayl-carrier protein (ACP) domain, and a thioesterase (TE) domain.
- The enzyme activates 3-(4-hydroxyphenyl)pyruvate by adenylation and catalyzes the dimerization/cyclization of two such molecules to form atromentin.
- Atromentin is a precursor for assorted metabolites produced by the fungi, including pulvinic acids and 2,5-diarylcyclopentenones.
